Organism: Homo sapiens
Source: PanglaoDB, cell type

Members (9):
- ACTA2, CALD1, CDH11, DES, GFAP, MYL9, PALLD, TAGLN, TNS1

Category: Myofibroblasts